sarcosine zwitterion (Homo sapiens): relations recorded in HumanCyc
Pathway Commons derived these pairs by rule from the database's reactions. Any PMIDs belong to those reactions, and may not test the pair.

sarcosine zwitterion is produced from S-adenosyl-L-methionine zwitterion [PMID 15340920]; glycine zwitterion [PMID 1711890, 15340920].
sarcosine zwitterion is used to produce formaldehyde [PMID 10444331, 22825317]; hydrogen peroxide.